Source: MetaCyc pathway diagram

Processes:
1. 2 an oxidized adrenodoxin + NADPH => H+ + NADP+ + 2 a reduced adrenodoxin
   catalysed by: ferredoxin oxidoreductase; mitochondrial NADPH:adrenodoxin oxidoreductase; adrenodoxin-NADP+ reductase [mitochondrial inner membrane]
2. all-trans-hexaprenyl diphosphate + 4-aminobenzoate => 3-hexaprenyl-4-aminobenzoate + diphosphate
   catalysed by: hexaprenyl-diphosphate hexaprenyltransferase [mitochondrial inner membrane]
3. 2 a reduced adrenodoxin + 3-hexaprenyl-4-aminobenzoate + O2 + 2 H+ => 2 an oxidized adrenodoxin + 3-hexaprenyl-4-amino-5-hydroxybenzoate + H2O
   catalysed by: YGR255C [mitochondrial matrix]
4. 3-hexaprenyl-4-amino-5-hydroxybenzoate + SAM => SAH + H+ + 3-hexaprenyl-4-amino-5-methoxybenzoate
5. H+ + 3-hexaprenyl-4-amino-5-methoxybenzoate => CO2 + 2-hexaprenyl-6-methoxyaminobenzene
6. H+ + O2 + 2-hexaprenyl-6-methoxyaminobenzene + NADPH => NADP+ + H2O + 2-hexaprenyl-6-methoxyaminophenol
7. 2-hexaprenyl-6-methoxyaminophenol + SAM => H+ + 2-hexaprenyl-3-methyl-6-methoxyaminophenol + SAH
8. H+ + H2O + 2-hexaprenyl-3-methyl-6-methoxyaminophenol => 6-methoxy-3-methyl-2-all-trans-hexaprenyl-1,4-benzoquinol + ammonium
9. H+ + H2O + 2-hexaprenyl-6-methoxyaminophenol => 2-methoxy-6-all trans-hexaprenyl-1,4-benzoquinol + ammonium
10. SAM + 2-methoxy-6-all trans-hexaprenyl-1,4-benzoquinol => SAH + H+ + 6-methoxy-3-methyl-2-all-trans-hexaprenyl-1,4-benzoquinol
   catalysed by: 2-hexaprenyl-6-methoxy-1,4-benzoquinol methyltransferase
11. 6-methoxy-3-methyl-2-all-trans-hexaprenyl-1,4-benzoquinol + A(H2) + O2 => H2O + A + 3-demethylubiquinol-6
   catalysed by: 5-demethoxyubiquinol hydroxylase
12. 3-demethylubiquinol-6 + SAM => SAH + H+ + ubiquinol-6
   catalysed by: hexaprenyldihydroxybenzoate methyltransferase [mitochondrial inner membrane]

Pathway name: ubiquinol-6 biosynthesis from 4-aminobenzoate (yeast)

Identifier: PWY-7230
